# C1y-C7x:*-*:C5x+O1a+O2x-C5x+O6a+O7x
KEGG reaction class RC01059 (atom-type changes at the reaction centre, the different atoms and the matched atoms)

Substrate-product pairs
- 2-Dehydro-D-glucose / 2-Dehydro-D-glucono-1,5-lactone

Reactions
- 2-Dehydro-D-glucose + Oxygen <=> 2-Dehydro-D-glucono-1,5-lactone + Hydrogen peroxide (R04048)
